Pantothenate and CoA biosynthesis in Acetobacter pomorum
Subsystem of Ankrah2021 - Genome scale metabolic model of Drosophila gut microbe Acetobacter pomorum (BioModels MODEL2002040003), a genome-scale metabolic model of Acetobacter pomorum. It holds 1 reaction and 1 gene.

reaction | equation | compartment | EC | gene rule | PMID
ACPS1: Acyl-carrier protein synthase | apoprotein + CoA → acyl carrier protein + H+ + Adenosine 3,5-bisphosphate | cytoplasm | 2.7.8.7 | ApDm4_2673 | -